Pathway: polypeptide chain elongation
Organism: Ectopseudomonas mendocina (strain ymp) (Pseudomonas mendocina)

Class: Protein biosynthesis

Member: Elongation factor P, gene efp (Pmen_2130), UniProt A4XU74
  Location: Cytoplasm
  Function: Involved in peptide bond synthesis. Stimulates efficient translation and peptide-bond synthesis on native or reconstituted 70S ribosomes in vitro. Probably functions indirectly by altering the affinity of the ribosome for aminoacyl-tRNA, thus increasing their reactivity as acceptors for peptidyl transferase.
  Evidence for the pathway: by sequence model
